s1pr2 (ZFIN:ZDB-GENE-020123-2)
Organism: Danio rerio
Type: Gene Ontology causal activity model

Annotated activities:
- s1pr2 acts causally upstream of or within vasculature development [genetic interaction: PMID 23229546]
- s1pr2 acts causally upstream of or within convergent extension involved in gastrulation [direct assay: PMID 19062281]
- s1pr2 acts causally upstream of or within embryonic viscerocranium morphogenesis [genetic interaction: PMID 23951404]
- s1pr2 acts causally upstream of or within posterior lateral line neuromast hair cell development [mutant phenotype: PMID 24176858]
- s1pr2 acts causally upstream of or within embryonic heart tube morphogenesis [genetic interaction: PMID 24451492]
- s1pr2 acts causally upstream of or within cell migration to the midline involved in heart development [mutant phenotype: PMID 25997406]
- s1pr2 acts causally upstream of or within regulation of cartilage development [mutant phenotype: PMID 22185793]
- s1pr2 acts causally upstream of or within semicircular canal development [mutant phenotype: PMID 24176858]
- s1pr2 acts causally upstream of or within mesodermal cell migration [genetic interaction: PMID 18701549]
- s1pr2 acts causally upstream of or within heart morphogenesis [genetic interaction: PMID 17230219]
- s1pr2 acts causally upstream of or within sphingosine-1-phosphate receptor signaling pathway [mutant phenotype: PMID 22185793]
- s1pr2 acts causally upstream of or within heart development [mutant phenotype: PMID 17537802]
- s1pr2 acts causally upstream of or within cell migration involved in gastrulation [mutant phenotype: PMID 18701549]
- s1pr2 acts causally upstream of or within anterior lateral line neuromast development [mutant phenotype: PMID 24176858]
- s1pr2 acts causally upstream of or within cell migration involved in heart development [mutant phenotype: PMID 23318642]
- s1pr2 acts causally upstream of or within otolith development [mutant phenotype: PMID 24176858]
- s1pr2 acts causally upstream of or within cardioblast migration to the midline involved in heart rudiment formation [genetic interaction: PMID 23951404]
- s1pr2 acts causally upstream of or within heart rudiment formation [mutant phenotype: PMID 25555130]
- s1pr2 acts causally upstream of or within embryonic heart tube development [mutant phenotype: PMID 23616919]
- s1pr2 acts causally upstream of or within convergent extension [mutant phenotype: PMID 23318642]
- s1pr2 acts causally upstream of or within endoderm development [mutant phenotype: PMID 23318642]
- s1pr2 acts causally upstream of or within negative regulation of cell migration [genetic interaction: PMID 18701549]
- s1pr2 acts causally upstream of or within anterior lateral line neuromast hair cell development [mutant phenotype: PMID 24176858]